# (S)-lactate:oxygen 2-oxidoreductase
KEGG reaction R11996

[Equation]
(S)-Lactate + Oxygen <=> Pyruvate + Hydrogen peroxide

[Compounds]
* Oxygen (C00007, O2)
* Pyruvate (C00022, C3H4O3)
* Hydrogen peroxide (C00027, H2O2)
* (S)-Lactate (C00186, C3H6O3)

[Substrate-product pairs]
* Pyruvate / (S)-Lactate (RC00044)

[Enzymes]
* L-lactate oxidase (EC 1.1.3.2)
